# Dexibuprofen lysine (USAN)
KEGG drug D03718
Also called: Dexibuprofen lysine monohydrate; Doctrin (TN)

Properties:
  Formula: C13H18O2. C6H14N2O2. H2O
  Exact mass: 370.2468
  Mol weight: 370.48

Efficacy:
  Analgesic, Anti-inflammatory, COX inhibitor

Targets:
  PTGS1 (COX1)
  PTGS2 (COX2)

Pathways of the targets:
  Arachidonic acid metabolism (hsa00590)

Class:
  Anti-inflammatory
  DG01504  Nonsteroidal anti-inflammatory drug (NSAID)
  DG01908  Anti-inflammatory drug, propionic acid derivative

Classification:
  Anatomical Therapeutic Chemical (ATC) classification > M MUSCULO-SKELETAL SYSTEM > M01 ANTIINFLAMMATORY AND ANTIRHEUMATIC PRODUCTS > M01A ANTIINFLAMMATORY AND ANTIRHEUMATIC PRODUCTS, NON-STEROIDS > M01AE Propionic acid derivatives > M01AE14 Dexibuprofen
  Drug groups > Anti-inflammatory > DG01504  Nonsteroidal anti-inflammatory drug (NSAID) > DG01908  Anti-inflammatory drug, propionic acid derivative > DG00756  Dexibuprofen
  Target-based classification of drugs > Enzymes > Oxidoreductases (EC1) > Prostaglandin synthase > PTGS1 (COX1)
  Target-based classification of drugs > Enzymes > Oxidoreductases (EC1) > Prostaglandin synthase > PTGS2 (COX2)

Comment:
  Propionic acid derivative
  ATC code: M01AE14
  Chemical structure group: DG00756

Cross-references:
  CAS: 141505-32-0
  PubChem: 17397809
  LigandBox: D03718
